RHEA:59180: pApA phosphodiesterase

Enzyme classification: EC 3.1.4.60, pApA phosphodiesterase
Equation: 5'-O-phosphonoadenylyl-(3'->5')-adenosine + H2O = 2 AMP + H(+)
Left side:
- 5'-O-phosphonoadenylyl-(3'->5')-adenosine [pApA(3−)]: CHEBI:138171; formula C20H23N10O13P2, charge -3; SMILES Nc1ncnc2c1ncn2[C@@H]1O[C@H](COP(=O)([O-])O[C@H]2[C@@H](O)[C@H](n3cnc4c(N)ncnc43)O[C@@H]2COP(=O)([O-])[O-])[C@@H](O)[C@H]1O
- H2O [water]: CHEBI:15377; formula H2O, charge 0; SMILES O
Right side:
- 2 x AMP [adenosine 5'-monophosphate(2−)]: CHEBI:456215; formula C10H12N5O7P, charge -2; SMILES Nc1ncnc2c1ncn2[C@@H]1O[C@H](COP(=O)([O-])[O-])[C@@H](O)[C@H]1O
- H(+) [hydron]: CHEBI:15378; formula H, charge 1; SMILES [H+]
Reaction SMILES (left to right): NC1=C2/N=C\N([C@@H]3O[C@H](COP(=O)([O-])O[C@H]4[C@@H](O)[C@H](N5/C=N\C6=C(N)N=CN=C65)O[C@@H]4COP(=O)([O-])[O-])[C@@H](O)[C@H]3O)C2=NC=N1.[H]O[H]>>NC1=NC=NC2=C1N=CN2[C@@H]1O[C@H](COP(=O)([O-])[O-])[C@@H](O)[C@H]1O.NC1=NC=NC2=C1N=CN2[C@@H]1O[C@H](COP(=O)([O-])[O-])[C@@H](O)[C@H]1O.[H+]
Status: approved, chemically balanced.
Cross-references: MetaCyc RXN-19815

Literature: PMID:27834680, PMID:28106876, PMID:24013631, PMID:24566626, PMID:26691161, PMID:26078723
